# hsa-miR-7844-5p

Organism: Homo sapiens
Source: miRTarBase
Content: experimentally tested microRNA to target interactions; genes are those of the organism named

Repressed targets with strong evidence (3):
- ITGA1 (integrin subunit alpha 1): Luciferase reporter assay, RNA-seq, qRT-PCR; PMID 33189894
- LIMS1 (LIM zinc finger domain containing 1): Luciferase reporter assay, RNA-seq, qRT-PCR; PMID 33189894
- PPP1R1B (protein phosphatase 1 regulatory inhibitor subunit 1B): Luciferase reporter assay, RNA-seq, qRT-PCR; PMID 33189894

Weak evidence from HITS-CLIP, PMID 23313552 (4):
ZFHX3 GPR137C ZNF574 RPL10A

Weak evidence from HITS-CLIP, PMID 23824327 (7):
- ASXL3 (ASXL transcriptional regulator 3)
- CD84 (CD84 molecule)
- MEF2C (myocyte enhancer factor 2C)
- MTFR1L (mitochondrial fission regulator 1 like)
- PAPOLG (poly(A) polymerase gamma)
- RBM23 (RNA binding motif protein 23)
- TAX1BP1 (Tax1 binding protein 1)

Weak evidence from HITS-CLIP, PMID 27418678 (1):
- GINM1 (glycosylated integral membrane protein 1)

Weak evidence from PAR-CLIP, PMID 20371350 (6):
- SPIN4 (spindlin family member 4)
- ARPP19 (cAMP regulated phosphoprotein 19)
- B4GALT5 (beta-1,4-galactosyltransferase 5)
- EXOC8 (exocyst complex component 8)
- EIF5 (eukaryotic translation initiation factor 5)
- OPHN1 (oligophrenin 1)

Weak evidence from PAR-CLIP, PMID 21572407 (24):
ABHD5 ARK2N CSRNP3 EPHA4 FAM8A1 GABPA KLHL15 MBLAC2 OSBPL1A PBRM1 PDCD10 PDZRN4 PGM3 PRKAA2 PTPRG RNF2 SMC5 STXBP2 TMEM97 XIAP ZFAND3 ZIC2 ZNF543 ZNF620

Weak evidence from PAR-CLIP, PMID 22012620 (11):
AMDHD2, DLGAP5, FANCC, HLA-DOB, PRKD3, SAR1B, SEMA4D, SLC35G1, SOX11, TMEM64, ZNF12

Weak evidence from PAR-CLIP, PMID 22100165 (4):
GMFB MED14 SMC3 TSPYL1

Weak evidence from PAR-CLIP, PMID 22291592 (1):
- ANKRD52 (ankyrin repeat domain 52)

Weak evidence from PAR-CLIP, PMID 23446348 (4):
KCTD11, LCOR, REST, ZNF264

Weak evidence from PAR-CLIP, PMID 23592263 (4):
- LARP1 (La ribonucleoprotein 1, translational regulator)
- RAD51AP1 (RAD51 associated protein 1)
- TMEM245 (transmembrane protein 245)
- TOB2 (transducer of ERBB2, 2)

Weak evidence from PAR-CLIP, PMID 24398324 (6):
CAND1 DNAJB9 ZNF281 TRIM37 TMBIM6 DDX3X

Weak evidence from PAR-CLIP, PMID 26701625 (2):
- NR6A1 (nuclear receptor subfamily 6 group A member 1)
- ESS2 (ess-2 spliceosome associated protein)

Weak evidence from PAR-CLIP, PMID 27292025 (1):
CNNM3
